Pxmp4 (MGI:MGI:1891701)
GO-CAM causal activity model. Organism: Mus musculus.

Annotated activities:
- Pxmp4 acts causally upstream of or within ether lipid metabolic process (occurs in cellular_component; occurs in liver) [PMID 35169201]
- Pxmp4 has no recorded biological process [GO_REF:0000015]
- Pxmp4 has no recorded molecular function [GO_REF:0000015]